PckR regulon
Rhizobium etli CFN 42, RegPrecise 3

Biological process: Central carbohydrate metabolism
Regulator family: LacI
Regulator locus tag: RHE_CH03622
Regulog: PckR - Rhizobiales
Regulator type: Transcription factor
Regulation mode: repressor
Size: 23 genes in 11 operons
Method: comparative genomics reconstruction; positions are relative to the first gene's start codon

Regulated operons:
Operon eda
  Site: AATTTCAATCGTTTCAAGGA at -32 (score 4.8)
  eda (RHE_CH03635): 2-dehydro-3-deoxyphosphogluconate aldolase (EC 4.1.2.14) / 4-Hydroxy-2-oxoglutarate aldolase (EC 4.1.3.16)
Operon COG5480-pykA
  Site: AAATATAATCGATTAGCATT at -81 (score 4.5)
  COG5480 (RHE_CH03543): Predicted integral membrane protein
  pykA (RHE_CH03542): Pyruvate kinase (EC 2.7.1.40)
Operon COG3931-COG3492
  Site: AATGCTAATCGATTATATTT at -137 (score 4.5)
  COG3931 (RHE_CH03544): Predicted N-formylglutamate amidohydrolase
  COG3492 (RHE_CH03545): hypothetical protein
Operon pckR-hpr
  Site: TGGTTAAATCTTTTAATTAA at -65 (score 4)
  pckR (RHE_CH03622): Transcriptional regulator of phosphoenolpyruvate carboxykinase, LacI family
  hpr (RHE_CH03621): Glyoxylate reductase (EC 1.1.1.79) / Hydroxypyruvate reductase (EC 1.1.1.81)
Operon sdhC-sdhD-sdhA-sdhB
  Site: AACCCGAATCGATTAAATTA at -169 (score 4.6)
  sdhC (RHE_CH03897): Succinate dehydrogenase cytochrome b-556 subunit
  sdhD (RHE_CH03896): Succinate dehydrogenase hydrophobic membrane anchor protein
  sdhA (RHE_CH03895): Succinate dehydrogenase flavoprotein subunit (EC 1.3.99.1)
  sdhB (RHE_CH03894): Succinate dehydrogenase iron-sulfur protein (EC 1.3.99.1)
Operon mgsA-glk
  Site: CGATCAAATCGATTGAATTG at -40 (score 5.3)
  mgsA (RHE_CH00173): Methylglyoxal synthase (EC 4.2.3.3)
  glk (RHE_CH00172): Glucokinase (EC 2.7.1.2)
Operon fba
  Sites: CCTTTCAAACGATTGAATTG at -128 (score 5.2); GATTTCAATCGTTTCAATGA at -109 (score 5)
  fba (RHE_CH03500): Fructose-bisphosphate aldolase class I (EC 4.1.2.13)
Operon mdh-sucC-sucD-sucA
  Site: GCATCTAAACGATTGAAAAT at -132 (score 5)
  mdh (RHE_CH03891): Malate dehydrogenase (EC 1.1.1.37)
  sucC (RHE_CH03890): Succinyl-CoA ligase [ADP-forming] beta chain (EC 6.2.1.5)
  sucD (RHE_CH03889): Succinyl-CoA ligase [ADP-forming] alpha chain (EC 6.2.1.5)
  sucA (RHE_CH03888): 2-oxoglutarate dehydrogenase E1 component (EC 1.2.4.2)
Operon zwf-pgl-edd
  Site: TTTTTAAATCGATTAGATTA at -57 (score 5.5)
  zwf (RHE_CH00704): Glucose-6-phosphate 1-dehydrogenase (EC 1.1.1.49)
  pgl (RHE_CH00703): 6-phosphogluconolactonase (EC 3.1.1.31), eukaryotic type
  edd (RHE_CH00702): Phosphogluconate dehydratase (EC 4.2.1.12)
Operon pckA
  Sites: CTCTTCAAACGATTTAAAAA at -158 (score 5.2); AATTTAAATCGATTAATTAT at -128 (score 5.4)
  pckA (RHE_CH00037): Phosphoenolpyruvate carboxykinase (EC 4.1.1.49)
Operon scrK
  Site: TCGCTTAATCGATTGAAGAA at -47 (score 4.7)
  scrK (RHE_CH00475): Fructokinase (EC 2.7.1.4)
